Curated chemical-gene interactions, Comparative Toxicogenomics Database
Organism: Homo

The compound results in decreased activity of mRNA:
- CYP1B1 (PMID 11100935)

The compound results in decreased expression of mRNA:
- CYP1B1 (PMID 11100935)

Compound: Resveratrol (MeSH D000077185)
